Reaction: dimethylsulfoniopropanoyl-CoA + Carboxylates = S,S-dimethyl-beta-propiothetin + ACYL-COA
Not balanced or not checked.
Compounds:
- dimethylsulfoniopropanoyl-CoA (MNXM11404; metacycM:CPD-10473), C26H41N7O17P3S2, charge -3, SMILES C[S+](C)CCC(=O)SCCNC(=O)CCNC(=O)[C@H](O)C(C)(C)COP(=O)([O-])OP(=O)([O-])OC[C@H]1O[C@@H](N2C=NC3=C2N=CN=C3N)[C@H](O)[C@@H]1OP(=O)([O-])[O-]
- Carboxylates (MNXM496984; seedM:cpd26675), CHO2*, charge 0, SMILES [*]C(=O)O[H]
- S,S-dimethyl-beta-propiothetin (MNXM2864; chebi:16457), C5H10O2S, charge 0, SMILES C[S+](C)CCC(=O)[O-]
- ACYL-COA (MNXM491059; seedM:cpd22234), C22H31N7O17P3S*, charge -4, SMILES [*]C(=O)SCCNC(=O)CCNC(=O)[C@H](O)C(C)(C)COP(=O)([O-])OP(=O)([O-])OC[C@H]1O[C@@H](N2C=NC3=C(N)N=CN=C32)[C@H](O)[C@@H]1OP(=O)([O-])[O-]

The same reaction in each source database:
- ModelSEED: DMSP + ACYL-COA = DMSP-CoA + Carboxylates

Names: Dimethylsulfoniopropioyl-CoA synthase

Source identifiers: ModelSEED rxn44351
MetaNetX MNXR185677
